Regulon: LacR regulon
Organism: Lactobacillus casei ATCC 334
Source: RegPrecise 3
Regulator type: Transcription factor
Regulation mode: repressor
Size: 6 genes in 1 operons
Method: comparative genomics reconstruction; positions are relative to the first gene's start codon
Biological process: Lactose utilization
Effector: D-galactose-6-phosphate
Regulator family: DeoR
Regulator locus tag: LSEI_0681
Regulog: LacR - Lactobacillaceae

Regulated operons:
Operon lacR-lacA-lacB-lacD-lacC-LSEI_0676
  Site: AAGAAACAA-(1)-ATCAAACAA at -46 (score 9)
  lacR (LSEI_0681): Lactose utilization transcriptional regulator LacR, DeoR family
  lacA (LSEI_0680): Galactose-6-phosphate isomerase, LacA subunit (EC 5.3.1.26)
  lacB (LSEI_0679): Galactose-6-phosphate isomerase, LacB subunit (EC 5.3.1.26)
  lacD (LSEI_0678): Tagatose 1,6-diphosphate aldolase (EC 4.1.2.40)
  lacC (LSEI_0677): Tagatose-6-phosphate kinase (EC 2.7.1.144)
  LSEI_0676: Conserved hypothetical protein
